Curated chemical-gene interactions, Comparative Toxicogenomics Database
Organism: Mesocricetus auratus

Interactions in context:
- NAT1 protein results in increased acetylation of the compound (PMID 12618593)
- NAT2 protein results in increased acetylation of the compound (PMID 12618593)

Compound: 2-hydroxyamino-1-methyl-6-phenylimidazo(4,5-b)pyridine (MeSH C060533)
